# ptc4

Organism: Schizosaccharomyces pombe
Source: Gene Ontology annotations (PomBase)

Targets (1):
- sty1 (SPAC24B11.06c), mitogen-activated protein kinase Sty1: target of MAP kinase phosphatase activity, experiment, during or as part of cellular response to oxidative stress, PMID 22139357

Regulator gene: SPAC4A8.03c, mitochondrial serine/threonine protein phosphatase PP2C catalytic subunit Ptc4
